bedaquiline
Homo sapiens, Comparative Toxicogenomics Database, MeSH C493870

Effects on cell and tissue processes:
- bedaquiline affects regulation of heart rate, in Embryo, Nonmammalian (PMID 29258954)
- cucurbit(7)uril inhibits the reaction [bedaquiline affects regulation of heart rate], in Embryo, Nonmammalian (PMID 29258954)
